Pathway figure: Metabolic rewiring in melanoma
Paper: Metabolic rewiring in melanoma. Boris I. Ratnikov, et al. Oncogene. 2017 Jan 12;36(2):147-157. PMC5140782, F3
Possible Homo sapiens genes, matched automatically to the figure's text: RHOA, GSR, SOD1, GPX4, SOD2, GPX1, ALDH1L2

Caption: Distant metastasis causes oxidative stress in melanoma cells. Treatment with antioxidants promotes metastasis by enhancing GTP loading of RhoA GTPase and activating Rho-associated protein kinase (ROCK) thus inducing invasiveness. Activity of the folate pathway is important for mitigating oxidative stress by providing NADPH necessary for generation of reduced glutathione – a primary ROS detoxification agent.Abbreviations: GSH – reduced glutathione, GSSG – oxidized glutathione, MTHFD - methylenetetrahydrofolate reductase 1 (cytosolic) and 2 (mitochomdrial), SOD – superoxide dismutase, GPX – glutathione peroxidase, GSR – glutathione reductase, 10-formyltetrahydrofolate dehydrogenase
